multiple organisms: enzymatic reactions outside pathways, EC 5.2

Source: MetaCyc

Reactions:
- a [phospholipid]-palmitoleate => a [phospholipid]-palmitelaidate (EC 5.2.1.M1; RXN-21043)
   enzyme: enzyme, encoded by cti
- a [protein]-L-proline (ω = 180) <=> a [protein]-L-proline (ω = 0) (EC 5.2.1.8; PEPTIDYLPROLYL-ISOMERASE-RXN)
   enzyme: peptidyl-prolyl cis-trans isomerase [Escherichia coli], encoded by slyD (b3349), tig (b0436), ppiB (b0525), fkpB (b0028); located in cytosol
   enzyme: peptidyl-prolyl cis-trans isomerase [Escherichia coli], encoded by ppiA (b3363), surA (b0053); located in periplasm (sensu Gram-negative Bacteria)
   enzyme: Peptidyl-prolyl cis-trans isomerase B [Homo sapiens], encoded by PPIB (P23284); located in endoplasmic reticulum
   enzyme: peptidyl-prolyl cis-trans isomerase [Escherichia coli], encoded by ppiC (b3775); inhibited by juglone (irreversible); located in cytosol
- 7,9,9'-cis-neurosporene => 9'-cis-neurosporene (EC 5.2.1.-; RXN-11400)
   enzyme: 7,9,9'-cis-neurosporene isomerase [Arabidopsis thaliana], encoded by CRTISO (At1g06820)
   enzyme: proneurosporene isomerase [Solanum lycopersicum], encoded by CRTISO (Q8S4R4)
- palmitoleate => palmitelaidate (EC 5.2.1.M1; RXN-21045)
   enzyme: enzyme, encoded by cti
- 7',9'-cis-lycopene <=> all-trans-lycopene (EC 5.2.1.-; RXN-11402)
   enzyme: 7',9'-cis-lycopene isomerase [Solanum lycopersicum], encoded by CRTISO (Q8S4R4)
   enzyme: 7',9'-cis-lycopene isomerase [Arabidopsis thaliana], encoded by CRTISO (At1g06820)
